Moore2023 - Gloeocapsopsis dulcis model  (BioModels MODEL2303050001): Biotin metabolism
Organism: Gloeocapsopsis dulcis
7 reactions.
The model assigns no subsystems; reactions are grouped by the KEGG pathway of their KEGG reaction, so a group may be only a fragment of its pathway.

reaction | equation | compartment | EC | gene rule | PMID
pimelyl-[acyl-carrier protein] methyl ester hydrolase | O-[S-(6-methoxycarbonylhexanoyl)pantetheine-4'-phosphoryl]-L-serine(1-) residue + H2O → Methanol + 7-Hydroxy-7-oxoheptanoyl-[acyl-carrier protein] | cytosol | 3.1.1.85 | - | -
RXN-11484 | L-Alanine + H+ + 7-Hydroxy-7-oxoheptanoyl-[acyl-carrier protein] → CO2 + 8-Amino-7-oxononanoate + ACP | cytosol | 2.3.1.47 | - | -
S-Adenosyl-L-methionine:8-amino-7-oxononanoate aminotransferase | S-Adenosyl-L-methionine + 8-Amino-7-oxononanoate ⇌ 7-8-Diaminononanoate + S-Adenosyl-4-methylthio-2-oxobutanoate | cytosol | 2.6.1.62 | - | -
7,8-Diaminononanoate:carbon-dioxide cyclo-ligase | ATP + CO2 + 7-8-Diaminononanoate → ADP + Phosphate + 3 H+ + Dethiobiotin | cytosol | 6.3.3.3 | - | -
Biotin:CoA ligase (AMP-forming) | ATP + BIOT → PPi + Biotinyl-5-AMP | cytosol | 6.3.4.9, 6.3.4.11, 6.3.4.10, 6.2.1.11, 6.3.4.15 | - | -
Biotinyl-5'-AMP:apo-[carboxylase] ligase (AMP-forming) | Biotinyl-5-AMP + Apo-[carboxylase] ⇌ AMP + H+ + Holo-[carboxylase] | cytosol | 6.3.4.9, 6.3.4.11, 6.3.4.10, 6.3.4.15 | - | -
6-Carboxyhexanoyl-CoA:L-alanine C-carboxyhexanoyltransferase (decarboxylating) | L-Alanine + H+ + Pimeloyl-CoA → CoA + CO2 + 8-Amino-7-oxononanoate | cytosol | 2.3.1.47 | - | -